dual sEH/FAAH inhibitor 11
Type: synthetic organic

Targets:
1. epoxide hydrolase 2 [Ephx2] (inhibitor, inhibition; pIC50 7.6; mouse; PMID 30411058)
2. epoxide hydrolase 2 [Ephx2] (inhibitor, inhibition; pIC50 7.7; rat; PMID 30411058)
3. epoxide hydrolase 2 [EPHX2] (inhibitor, inhibition; pIC50 8.3; human)
4. Fatty acid amide hydrolase [Faah] (inhibitor, inhibition; pIC50 6.5; rat; PMID 30411058)
5. Fatty acid amide hydrolase [FAAH] (inhibitor, inhibition; pKi 7.4; human; PMID 30411058)
6. Fatty acid amide hydrolase [Faah] (inhibitor, inhibition; pIC50 5.8; mouse; PMID 30411058)
7. Fatty acid amide hydrolase [FAAH] (inhibitor, inhibition; pIC50 8.1; human)